RN7SL559P (Homo sapiens): relations recorded in Comparative Toxicogenomics Database

RN7SL559P is affected by S-(1,2-dichlorovinyl)-L-cysteine [PMID 35811015]; lipopolysaccharide [PMID 35811015].